Reaction catalysed:
- N2 + 12 reduced [2Fe-2S]-[ferredoxin] + 40 ATP + 40 H2O = 3 H2 + 12 oxidized [2Fe-2S]-[ferredoxin] + 2 NH4(+) + 40 ADP + 40 phosphate + 26 H(+)
Rhea reactions: N2 + 12 reduced [2Fe-2S]-[ferredoxin] + 40 ATP + 40 H2O = 3 H2 + 12 oxidized [2Fe-2S]-[ferredoxin] + 2 NH4(+) + 40 ADP + 40 phosphate + 26 H(+) (RHEA:55540)

This is EC 1.18.6.2, vanadium-dependent nitrogenase.
Class: Oxidoreductases (EC 1.-.-.-) > Acting on iron-sulfur proteins as donors (EC 1.18.-.-) > With dinitrogen as acceptor (EC 1.18.6.-)
Comments:
- This enzyme, originally isolated from the bacterium Azotobacter vinelandii, is a complex of two components (namely dinitrogen reductase and dinitrogenase).
- Dinitrogen reductase is a [4Fe-4S] protein, which, in the presence of ATP, transfers an electron from ferredoxin to the dinitrogenase component.
- Dinitrogenase is a vanadium-iron protein that reduces dinitrogen to two molecules of ammonia in three successive two-electron reductions via diazine and hydrazine.
- Compared with EC 1.18.6.1, this enzyme produces more dihydrogen and consumes more ATP per dinitrogen molecule being reduced.
- Unlike EC 1.18.6.1, this enzyme can also use CO as substrate, producing ethylene, ethane and propane.
